neuromelanin
Mus musculus, Comparative Toxicogenomics Database, MeSH C014121

Effects on cell and tissue processes:
- neuromelanin results in increased positive regulation of macrophage chemotaxis, in Bone Marrow, Macrophages, Cells, Cultured (PMID 24486959)
